Functional roles, each with the reactions it catalyses.

Pyrroline-5-carboxylate reductase (EC 1.5.1.2)
  NADH + 2 H+ + 1-Pyrroline-5-carboxylate => NAD + L-Proline (rxn00929)
  NADPH + 2 H+ + 1-Pyrroline-5-carboxylate => NADP + L-Proline (rxn00931)
Similar to coproporphyrinogen III oxidase, oxygen-independent (EC 1.3.99.22)
  2 S-Adenosyl-L-methionine + CoproporphyrinogenIII <=> 2 CO2 + 2 L-Methionine + ProtoporphyrinogenIX + 2 5'-Deoxyadenosine (rxn04704)

The SEED subsystem above is CBSS-630.2.peg.3360.
Class: Clustering-based subsystems